Edetol (USAN)
KEGG drug D03948
Also called: Neutrol TE (TN)

## Properties
  Formula: C14H32N2O4
  Exact mass: 292.2362
  Mol weight: 292.41

## Efficacy
  Pharmaceutic aid (alkalizing)

## Cross-references
  CAS: 102-60-3
  PubChem: 47205935
  ChEBI: 193592
  LigandBox: D03948
  NIKKAJI: J5.514J
